Reaction: UDP + H(+) + soyasapogenol B-3-O-beta-D-glucoside = UDP-alpha-D-glucose + soyasapogenol B
Mass and charge balanced.
Compounds:
- UDP (MNXM1102128; chebi:58223), C9H11N2O12P2, charge -3, SMILES O=C1C=CN([C@@H]2O[C@H](COP(=O)([O-])OP(=O)([O-])[O-])[C@@H](O)[C@H]2O)C(=O)N1
- H(+) (MNXM1; mnx:PROTON), H, charge 1, SMILES [H+]
- soyasapogenol B-3-O-beta-D-glucoside (MNXM82510; metacycM:CPD-9489), C36H60O8, charge 0, SMILES CC1(C)C[C@@H](O)[C@]2(C)CC[C@]3(C)C(=CC[C@@H]4[C@@]5(C)CC[C@H](O[C@@H]6O[C@H](CO)[C@@H](O)[C@H](O)[C@H]6O)[C@](C)(CO)[C@@H]5CC[C@]43C)[C@@H]2C1
- UDP-alpha-D-glucose (MNXM1364019; chebi:58885), C15H22N2O17P2, charge -2, SMILES O=C1C=CN([C@@H]2O[C@H](COP(=O)([O-])OP(=O)([O-])O[C@H]3O[C@H](CO)[C@@H](O)[C@H](O)[C@H]3O)[C@@H](O)[C@H]2O)C(=O)N1
- soyasapogenol B (MNXM731989; chebi:9209), C30H50O3, charge 0, SMILES CC1(C)C[C@@H](O)[C@]2(C)CC[C@]3(C)C(=CC[C@@H]4[C@@]5(C)CC[C@H](O)[C@](C)(CO)[C@@H]5CC[C@]43C)[C@@H]2C1

The same reaction in each source database:
- MetaCyc: UDP-alpha-D-glucose + soyasapogenol B => soyasapogenol B-3-O-beta-D-glucoside + UDP + H+
- ModelSEED: UDP-glucose + Soyasapogenol B = UDP + 3-Glc-soyasapogenol B

Names: RXN-9037.c.metaexp.CPD-12575_CPD-9489
EC numbers: 2.4.1; 2.4.1.-
Source identifiers: MetaCyc RXN-19689, ModelSEED rxn37399
MetaNetX MNXR164417
